Organism: Neisseria meningitidis serogroup C (strain 053442)

Sub-pathway: 5-aminolevulinate from L-glutamyl-tRNA(Glu)
Step 1 of 2: Glutamyl-tRNA reductase, gene hemA (NMCC_0522), UniProt A9M2B8, EC 1.2.1.70
  (S)-4-amino-5-oxopentanoate + tRNA(Glu) + NADP(+) = L-glutamyl-tRNA(Glu) + NADPH + H(+) [RHEA:12344]
  Evidence for the pathway: by sequence model
Step 2 of 2: Glutamate-1-semialdehyde 2,1-aminomutase, gene hemL (NMCC_0357), UniProt A9M1G6, EC 5.4.3.8
  (S)-4-amino-5-oxopentanoate = 5-aminolevulinate [RHEA:14265]
  Cofactors: pyridoxal 5'-phosphate
  Location: Cytoplasm
  Evidence for the pathway: by sequence model

Sub-pathway: coproporphyrinogen-III from 5-aminolevulinate
Step 4 of 4: Uroporphyrinogen decarboxylase, gene hemE (NMCC_0744), UniProt A9M3L2, EC 4.1.1.37
  uroporphyrinogen III + 4 H(+) = coproporphyrinogen III + 4 CO2 [RHEA:19865]
  Location: Cytoplasm
  Evidence for the pathway: by sequence model

Pathway: protoporphyrin-IX biosynthesis (porphyrin-containing compound metabolism) in Neisseria meningitidis serogroup C (strain 053442).
